Organism: Homo sapiens

Ligands in cell-cell communication lists:
- TNFSF18 (Tumor necrosis factor ligand superfamily member 18): listed by Baccin 2019 (via LIANA), CellChatDB (via LIANA), CellChatDB v2, CellPhoneDB v5, CellTalkDB, Cellinker (via LIANA), ConnectomeDB2025, EMBRACE (via LIANA), Guide to Pharmacology (via LIANA), HPMR (via LIANA), ICELLNET (via LIANA), ICELLNET v2, Kirouac 2010 (via LIANA), LIANA consensus, LRdb, NicheNet v1, NicheNet v2, OmniPath ligrecextra, Pavlicev 2017, Qiao 2014, Ramilowski 2015, connectomeDB2020, iTALK; GITRL signalling; secreted signaling; KEGG: hsa04060; Signaling by Tumor necrosis factor; ligand-receptor; Checkpoint: TNF; plasma membrane ligand; literature supported; stimulation; checkpoint; PMID 11239407, 10037686, 10074428, 18378892, 35256819, 18040044, 33654081
- SECTM1 (Secreted and transmembrane protein 1): listed by ConnectomeDB2025; inferred from the human pair; PMID 32769121
- Tumor necrosis factor (ligand) superfamily, member 18 (TNFSF18 / GITRL): listed by Kirouac 2010

Receptor: TNFRSF18
Protein name: Tumor necrosis factor receptor superfamily member 18